Caption: Model of signaling pathways downstream of PMT-activated Gαq/11, inhibiting differentiation of osteoblasts. PMT permanently activates members of the Gαq/11 family. This activation is independent of any GPCR interaction. In osteoblasts, Gαq/11 stimulates RhoA via p63RhoGEF. RhoA-Rock stimulates in turn the MAPK pathway in a Ras dependent manner leading to altered gene expression. GPCR – G protein-coupled receptor; Rock – Rho kinase, ERK – extracellular signal-regulated kinase; RTK – receptor tyrosine kinase.
Paper: Pasteurella Multocida Toxin Prevents Osteoblast Differentiation by Transactivation of the MAP-Kinase Cascade via the Gαq/11 - p63RhoGEF - RhoA Axis. Peter Siegert, et al. PLoS Pathog. 2013 May;9(5):e1003385. PMC3656108, F7
Pathway figure: Pasteurella Multocida Toxin Prevents Osteoblast Differentiation by Transactivation of the MAP-Kinase Cascade via the GAq/11 - p63RhoGEF - RhoA Axis
